Experimental Support for Pathway b.a
Studies on A Urea Directed Stork-Crabtree Hydrogenation. Synthesis of C1–C9 Subunit of (+)-Zincophorin. Zhenlei Song, et al. J Org Chem. ;72(25):9722-9731. PMC2562543, SF10

Experimental Support for Pathway b.a. Crabtree's catalyst was pre-activated by treatment with 60 psi H2 in CH2Cl2 at rt for 5 min. b. 30 was obtained as an unseparated mixture with 19 (1:2); 31 was isolated in 35% yield.
